Ligand: side
Organism: Drosophila melanogaster

Receptors in cell-cell communication lists:
1. beat-IIa: listed by FlyPhoneDB2; high rank; annotation
2. beat-IIb: listed by FlyPhoneDB2; high rank; annotation
3. beat-Ia: listed by FlyPhoneDB2; high rank; annotation
4. beat-Ic: listed by FlyPhoneDB2; high rank; annotation